# Peroxidase
Organism: Homo sapiens
Source: UniProt family, family

Members (8):
1. DUOX1, DUOX2, EPX, LPO, MPO, PXDN, PXDNL, TPO